Organism: Mus musculus
Source: PhosphoSitePlus regulatory sites

Modified sites with a known effect (3):
- Y705 phosphorylation: VPEDGDPyTQPEDGN | function: protein stabilization; molecular association, regulation | protein binding: KAP (induced) | PMID 32532815
- Y713 phosphorylation: TQPEDGNyENESVRQ | function: protein stabilization; molecular association, regulation | protein binding: KAP (induced) | PMID 32532815
- Y730 phosphorylation: NELQLEEyLKQKLQD | function: protein stabilization; molecular association, regulation | protein binding: KAP (induced) | PMID 32532815

Protein: Dtna (dystrobrevin alpha)
Protein type: Motility/polarity/chemotaxis
UniProt: Q9D2N4
